Pathway: GMP biosynthesis
Organism: Oleidesulfovibrio alaskensis (strain ATCC BAA-1058 / DSM 17464 / G20) (Desulfovibrio alaskensis)

Class: Purine metabolism

Sub-pathway: GMP from XMP (L-Gln route)
Step 1 of 1: GMP synthase [glutamine-hydrolyzing], gene guaA (Dde_1470), UniProt Q311X7, EC 6.3.5.2
  XMP + L-glutamine + ATP + H2O = GMP + L-glutamate + AMP + diphosphate + 2 H(+) [RHEA:11680]
  Function: Catalyzes the synthesis of GMP from XMP.
  Evidence for the pathway: by sequence model
